phenethyl isothiocyanate
Homo sapiens, Comparative Toxicogenomics Database, MeSH C058305

Phenethyl isothiocyanate results in decreased expression of mRNA:
- ACAT2, ANAPC15, ARHGAP11A, ARHGDIB, ASPM, ATAD5, AURKA, BDH1, BLM, BRCA2, BRIP1, BUB1B, C4orf46, CAV1, CBX5, CCNB1, CCNF, CDC20, CDC45, CDC6, CDCA3, CDCA7, CDKN3, CDT1, CENPF, CENPI, CHAF1B, CLSPN, COQ2, DHCR7, DIO2, EBP, EDN1, ERCC6L, ESPL1, F3, FADS2, FANCD2, FANCI, FEN1, FIRRM, FOXM1, FST, GINS2, GTSE1, H2AC12, H2AC13, H2AC16, H2AC4, H2BC10, H2BC7, H2BC9, H3C1, H4C2, HDLBP, HELLS, IL6, IQGAP3, KIF18B, KIF20A, KIF23, LIG1, LMNB1, LRR1, LRRC17, LY6K, MATN2, MCM10, MCM2, MCM5, MCM7, MIR600HG, MND1, MNS1, MPZL2, MYBL2, MYO19, NCAPG, NCAPG2, NCAPH, NR2F2, NRM, OR51B5, OXTR, PBK, PCLAF, PDCL3, PER3, PHF19, PLAC8, PLEKHA7, PLK1, PLK4, POLA1, POLA2, POLD1, POLE, POLE2, PRIM1, PSG1, RAD51, RTKN2, SCD, SEPHS1, SHCBP1, SKA2, SKA3, SKP2, SUV39H1, TFR2, TIMELESS, TMEM97, TRIP13, UNG, WDR76 (PMID 26678675)
- NFKB1, PTGS2, RELA (PMID 32070777)
- CYP3A4, CYP3A5 (PMID 20442190)
- MYC (PMID 27579538)

Phenethyl isothiocyanate results in increased expression of mRNA:
- ACTA2, ATP10D, CAB39L, CALCOCO1, CCPG1, CD82, CHAC1, CLU, CPA6, CTSO, DDIT3, EGR1, F2RL2, FBXO32, FBXW10B, FTL, GABARAPL1, GSN, JUNB, KIAA0513, LINC00324, MALAT1, PARP8, PCMTD1, PRKAB2, PROS1, RNVU1-2, RSPH3, SAT1, SCARNA7, SERPINE1, SERPINI1, SLFN5, SMPD1, SNORA14B, SNORD63, SWT1, TAGLN3, TCP11L2, TNFRSF10D, TXNIP, UNC5B, YPEL2, ZC3H6 (PMID 26678675)
- ERCC4, ERCC5, GCLC, TXN, TXNRD1 (PMID 20442190)
- JAG1, JAG2, NOTCH1, NOTCH2 (PMID 22039516)
- CDKN1A, GADD45A, NDRG1 (PMID 17937621)
- CYP1A1, CYP1A2, NQO1 (PMID 15672752)
- CYP2B10, UGT1A1 (PMID 31704714)
- GSTP1, NFE2L2 (PMID 32070777)
- HMOX1 (PMID 26945724)

Phenethyl isothiocyanate results in decreased expression of protein:
- CCNA2, CCNB1, CCNE1, CDC25C, CDK2 (PMID 26678675)
- BCL2, BCL2L1, MCL1, XIAP (PMID 16054126)
- CYP1A2 (PMID 20025923)
- MYC (PMID 27579538)
- RAF1 (PMID 26456889)

Phenethyl isothiocyanate results in increased expression of protein:
- APAF1, BAX, TP53 (PMID 16054126)
- CCND1, CDKN1A (PMID 26678675)
- HMOX1, NFE2L2 (PMID 25246272)
- NQO1 (PMID 32070777)

Phenethyl isothiocyanate results in decreased activity of protein:
- CYP2A6, CYP2E1 (PMID 10616189)
- GSR, TXNRD1 (PMID 17937621)
- CYP1A1 (PMID 17582584)

Phenethyl isothiocyanate results in increased activity of protein:
- CASP3, CASP8, CASP9 (PMID 16054126)
- NFE2L2 (PMID 32070777)

Phenethyl isothiocyanate affects the localization of protein:
- CYCS, DIABLO (PMID 16054126)

Phenethyl isothiocyanate results in decreased activity of mRNA:
- CYP1A2, CYP3A4 (PMID 20442190)

Phenethyl isothiocyanate results in increased phosphorylation of protein:
- EIF2S1 (PMID 27579538)
- GSK3B (PMID 25246272)

Phenethyl isothiocyanate results in increased cleavage of protein:
- PARP1 (PMID 25246272)

Phenethyl isothiocyanate results in decreased phosphorylation of protein:
- RPS6KB1 (PMID 27579538)

Interactions in context:
- ABCC2 protein affects the export of phenethyl isothiocyanate (PMID 16002050)
- Glutathione promotes the reaction [ABCC2 protein affects the export of phenethyl isothiocyanate] (PMID 16002050)
- ACTA2 protein binds to phenethyl isothiocyanate (PMID 21838287)
- ACTB protein binds to phenethyl isothiocyanate (PMID 21838287)
- ADAM7 protein binds to phenethyl isothiocyanate (PMID 21838287)
- ATP5F1B protein binds to phenethyl isothiocyanate (PMID 21838287)
- ATP5ME protein binds to phenethyl isothiocyanate (PMID 21838287)
- ATP5MG protein binds to phenethyl isothiocyanate (PMID 21838287)
- benzoylcarbonyl-aspartyl-glutamyl-valyl-aspartyl-fluoromethyl ketone inhibits the reaction [phenethyl isothiocyanate results in increased expression of BAX protein] (PMID 16054126)
- Vitamin E inhibits the reaction [phenethyl isothiocyanate results in increased expression of BAX protein] (PMID 16054126)
- phenethyl isothiocyanate results in increased expression of and results in increased cleavage of BID protein (PMID 16054126)
- benzoylcarbonyl-aspartyl-glutamyl-valyl-aspartyl-fluoromethyl ketone inhibits the reaction [phenethyl isothiocyanate results in increased activity of CASP3 protein] (PMID 16054126)
- Vitamin E inhibits the reaction [phenethyl isothiocyanate results in increased activity of CASP3 protein] (PMID 16054126)
- phenethyl isothiocyanate inhibits the reaction [Lipopolysaccharides results in increased expression of CCL2 mRNA] (PMID 23724058)
- phenethyl isothiocyanate inhibits the reaction [Lipopolysaccharides results in increased expression of CD40 mRNA] (PMID 23724058)
- phenethyl isothiocyanate inhibits the reaction [Lipopolysaccharides results in increased expression of CSF2 mRNA] (PMID 23724058)
- phenethyl isothiocyanate inhibits the reaction [Lipopolysaccharides results in increased expression of CXCL10 mRNA] (PMID 23724058)
- phenethyl isothiocyanate inhibits the reaction [Lipopolysaccharides results in increased expression of CXCL8 mRNA] (PMID 23724058)
- CYB5B protein binds to phenethyl isothiocyanate (PMID 21838287)
- benzoylcarbonyl-aspartyl-glutamyl-valyl-aspartyl-fluoromethyl ketone inhibits the reaction [phenethyl isothiocyanate affects the localization of CYCS protein] (PMID 16054126)
- Vitamin E inhibits the reaction [phenethyl isothiocyanate affects the localization of CYCS protein] (PMID 16054126)
- benzoylcarbonyl-aspartyl-glutamyl-valyl-aspartyl-fluoromethyl ketone inhibits the reaction [phenethyl isothiocyanate affects the localization of DIABLO protein] (PMID 16054126)
- DIABLO protein binds to phenethyl isothiocyanate (PMID 21838287)
- Vitamin E inhibits the reaction [phenethyl isothiocyanate affects the localization of DIABLO protein] (PMID 16054126)
- FBXO41 protein binds to phenethyl isothiocyanate (PMID 21838287)
- Acetylcysteine inhibits the reaction [phenethyl isothiocyanate results in increased phosphorylation of GSK3B protein] (PMID 25246272)
- GSTM1 protein affects the metabolism of phenethyl isothiocyanate (PMID 7826396)
- GSTP1 protein affects the metabolism of phenethyl isothiocyanate (PMID 7826396)
- [indole-3-carbinol co-treated with phenethyl isothiocyanate] results in increased expression of GSTP1 mRNA (PMID 32070777)
- [phenethyl isothiocyanate co-treated with xanthohumol] results in increased expression of GSTP1 mRNA (PMID 32070777)
- [phenethyl isothiocyanate co-treated with xanthohumol] results in increased expression of GSTP1 protein (PMID 32070777)
- 1,2-Dihydroxybenzene-3,5-Disulfonic Acid Disodium Salt inhibits the reaction [phenethyl isothiocyanate results in increased expression of HMOX1 protein] (PMID 26945724)
- 2,2'-Dipyridyl inhibits the reaction [phenethyl isothiocyanate results in increased expression of HMOX1 mRNA] (PMID 26945724)
- 2,2'-Dipyridyl inhibits the reaction [phenethyl isothiocyanate results in increased expression of HMOX1 protein] (PMID 26945724)
- acetovanillone inhibits the reaction [phenethyl isothiocyanate results in increased expression of HMOX1 protein] (PMID 26945724)
- Acetylcysteine inhibits the reaction [phenethyl isothiocyanate results in increased expression of HMOX1 mRNA] (PMID 26945724)
- Acetylcysteine inhibits the reaction [phenethyl isothiocyanate results in increased expression of HMOX1 protein] (PMID 25246272, 26945724)
- Deferoxamine inhibits the reaction [phenethyl isothiocyanate results in increased expression of HMOX1 mRNA] (PMID 26945724)
- Deferoxamine inhibits the reaction [phenethyl isothiocyanate results in increased expression of HMOX1 protein] (PMID 26945724)
- diphenyleneiodonium inhibits the reaction [phenethyl isothiocyanate results in increased expression of HMOX1 protein] (PMID 26945724)
- ferrous sulfate inhibits the reaction [Deferoxamine inhibits the reaction [phenethyl isothiocyanate results in increased expression of HMOX1 mRNA]] (PMID 26945724)
- ferrous sulfate inhibits the reaction [Deferoxamine inhibits the reaction [phenethyl isothiocyanate results in increased expression of HMOX1 protein]] (PMID 26945724)
- Glutathione inhibits the reaction [phenethyl isothiocyanate results in increased expression of HMOX1 mRNA] (PMID 26945724)
- Glutathione inhibits the reaction [phenethyl isothiocyanate results in increased expression of HMOX1 protein] (PMID 26945724)
- HNRNPF protein binds to phenethyl isothiocyanate (PMID 21838287)
- HNRNPK protein binds to phenethyl isothiocyanate (PMID 21838287)
- HSPA4 protein binds to phenethyl isothiocyanate (PMID 21838287)
- HSPB1 protein binds to phenethyl isothiocyanate (PMID 21838287)
- HSPE1 protein binds to phenethyl isothiocyanate (PMID 21838287)
- HSPH1 protein binds to phenethyl isothiocyanate (PMID 21838287)
- phenethyl isothiocyanate results in decreased phosphorylation of and results in decreased expression of MAPK1 protein (PMID 26456889)
- phenethyl isothiocyanate results in decreased phosphorylation of and results in decreased expression of MAPK3 protein (PMID 26456889)
- MIPOL1 protein binds to phenethyl isothiocyanate (PMID 21838287)
- phenethyl isothiocyanate inhibits the reaction [Lipopolysaccharides results in increased expression of MMP7 mRNA] (PMID 23724058)
- phenethyl isothiocyanate inhibits the reaction [Lipopolysaccharides results in increased expression of MMP9 mRNA] (PMID 23724058)
- phenethyl isothiocyanate inhibits the reaction [[Tetradecanoylphorbol Acetate co-treated with Dimethyl Sulfoxide] results in increased activity of MPO protein] (PMID 38341106)
- MYL6 protein binds to phenethyl isothiocyanate (PMID 21838287)
- NDUFA2 protein binds to phenethyl isothiocyanate (PMID 21838287)
- Deferoxamine inhibits the reaction [phenethyl isothiocyanate results in increased expression of and affects the localization of NFE2L2 protein] (PMID 26945724)
- diphenyleneiodonium inhibits the reaction [phenethyl isothiocyanate affects the localization of NFE2L2 protein] (PMID 26945724)
- ferrous sulfate inhibits the reaction [Deferoxamine inhibits the reaction [phenethyl isothiocyanate results in increased expression of and affects the localization of NFE2L2 protein]] (PMID 26945724)
- [indole-3-carbinol co-treated with phenethyl isothiocyanate] results in increased expression of NFE2L2 mRNA (PMID 32070777)
- phenethyl isothiocyanate results in increased expression of and affects the localization of NFE2L2 protein (PMID 26945724)
- [Resveratrol co-treated with phenethyl isothiocyanate] results in increased expression of NFE2L2 mRNA (PMID 32070777)
- [xanthohumol co-treated with phenethyl isothiocyanate] results in increased activity of NFE2L2 protein (PMID 32070777)
- [xanthohumol co-treated with phenethyl isothiocyanate] results in increased expression of and results in increased activity of NFE2L2 protein (PMID 32070777)
- [xanthohumol co-treated with phenethyl isothiocyanate] results in increased expression of NFE2L2 mRNA (PMID 32070777)
- [indole-3-carbinol co-treated with phenethyl isothiocyanate] results in decreased expression of NFKB1 mRNA (PMID 32070777)
- phenethyl isothiocyanate inhibits the reaction [Lipopolysaccharides results in increased expression of NFKB1 mRNA] (PMID 23724058)
- phenethyl isothiocyanate results in decreased expression of and results in decreased activity of NFKB1 protein (PMID 32070777)
- [xanthohumol co-treated with phenethyl isothiocyanate] results in decreased expression of and results in decreased activity of NFKB1 protein (PMID 32070777)
- [xanthohumol co-treated with phenethyl isothiocyanate] results in decreased expression of NFKB1 mRNA (PMID 32070777)
- phenethyl isothiocyanate inhibits the reaction [Lipopolysaccharides results in increased expression of NFKBIA mRNA] (PMID 23724058)
- N-(N-(3,5-difluorophenacetyl)alanyl)phenylglycine tert-butyl ester inhibits the reaction [phenethyl isothiocyanate results in increased cleavage of and results in increased activity of NOTCH1 protein] (PMID 22039516)
- phenethyl isothiocyanate results in increased cleavage of and results in increased activity of NOTCH1 protein (PMID 22039516)
- NOTCH2 protein results in increased susceptibility to phenethyl isothiocyanate (PMID 22039516)
- phenethyl isothiocyanate results in increased cleavage of and results in increased activity of and results in increased localization of NOTCH2 protein (PMID 22039516)
- [indole-3-carbinol co-treated with phenethyl isothiocyanate] results in increased expression of NQO1 mRNA (PMID 32070777)
- [phenethyl isothiocyanate co-treated with Resveratrol] results in increased expression of NQO1 mRNA (PMID 32070777)
- [phenethyl isothiocyanate co-treated with xanthohumol] results in increased expression of NQO1 mRNA (PMID 32070777)
- [xanthohumol co-treated with phenethyl isothiocyanate] results in increased expression of NQO1 protein (PMID 32070777)
- NUDC protein binds to phenethyl isothiocyanate (PMID 21838287)
- PAPPA protein binds to phenethyl isothiocyanate (PMID 21838287)
- Acetylcysteine inhibits the reaction [phenethyl isothiocyanate results in increased cleavage of PARP1 protein] (PMID 25246272)
- phenethyl isothiocyanate results in decreased phosphorylation of and results in decreased expression of PRKCA protein (PMID 26456889)
- phenethyl isothiocyanate results in decreased phosphorylation of and results in decreased expression of PRKCB protein (PMID 26456889)
- phenethyl isothiocyanate results in decreased phosphorylation of and results in decreased expression of PRKCZ protein (PMID 26456889)
- PSMA3 protein binds to phenethyl isothiocyanate (PMID 21838287)
- PSMC3 protein binds to phenethyl isothiocyanate (PMID 21838287)
- [phenethyl isothiocyanate co-treated with indole-3-carbinol] results in decreased expression of PTGS2 mRNA (PMID 32070777)
- [xanthohumol co-treated with phenethyl isothiocyanate] results in decreased expression of PTGS2 mRNA (PMID 32070777)
- [xanthohumol co-treated with phenethyl isothiocyanate] results in decreased expression of PTGS2 protein (PMID 32070777)
- RAB15 protein binds to phenethyl isothiocyanate (PMID 21838287)
- RANBP1 protein binds to phenethyl isothiocyanate (PMID 21838287)
- phenethyl isothiocyanate inhibits the reaction [Lipopolysaccharides results in increased expression of REL mRNA] (PMID 23724058)
- [indole-3-carbinol co-treated with phenethyl isothiocyanate] results in decreased activity of RELA protein (PMID 32070777)
- [indole-3-carbinol co-treated with phenethyl isothiocyanate] results in decreased expression of RELA mRNA (PMID 32070777)
- [phenethyl isothiocyanate co-treated with Resveratrol] results in decreased expression of RELA mRNA (PMID 32070777)
- [phenethyl isothiocyanate co-treated with xanthohumol] results in decreased expression of and results in decreased activity of RELA protein (PMID 32070777)
- [phenethyl isothiocyanate co-treated with xanthohumol] results in decreased expression of RELA mRNA (PMID 32070777)
- phenethyl isothiocyanate results in decreased expression of and results in decreased activity of RELA protein (PMID 32070777)
- [Resveratrol co-treated with phenethyl isothiocyanate] results in decreased activity of RELA protein (PMID 32070777)
- phenethyl isothiocyanate inhibits the reaction [Lipopolysaccharides results in increased expression of RELB mRNA] (PMID 23724058)
- RPLP2 protein binds to phenethyl isothiocyanate (PMID 21838287)
- RPS21 protein binds to phenethyl isothiocyanate (PMID 21838287)
- S100A10 protein binds to phenethyl isothiocyanate (PMID 21838287)
- SF3A3 protein binds to phenethyl isothiocyanate (PMID 21838287)
- SMARCE1 protein binds to phenethyl isothiocyanate (PMID 21838287)
- phenethyl isothiocyanate inhibits the reaction [Lipopolysaccharides results in increased expression of STAT1 mRNA] (PMID 23724058)
- phenethyl isothiocyanate inhibits the reaction [Lipopolysaccharides results in increased expression of STAT1 protein] (PMID 23724058)
- SUCLG2 protein binds to phenethyl isothiocyanate (PMID 21838287)
- phenethyl isothiocyanate inhibits the reaction [Lipopolysaccharides results in increased expression of TNFAIP3 mRNA] (PMID 23724058)
- TPD52L2 protein binds to phenethyl isothiocyanate (PMID 21838287)
- TPM1 protein binds to phenethyl isothiocyanate (PMID 21838287)
- TPM3 protein binds to phenethyl isothiocyanate (PMID 21838287)
- TPM4 protein binds to phenethyl isothiocyanate (PMID 21838287)
- TUBA1A protein binds to phenethyl isothiocyanate (PMID 21838287)
- TUBA3D protein binds to phenethyl isothiocyanate (PMID 21838287)
- TUBA4A protein binds to phenethyl isothiocyanate (PMID 21838287)
- TUBB1 protein binds to phenethyl isothiocyanate (PMID 21838287)
- TUBB2A protein binds to phenethyl isothiocyanate (PMID 21838287)
- TUBB3 protein binds to phenethyl isothiocyanate (PMID 21838287)
- TUBB4B protein binds to phenethyl isothiocyanate (PMID 21838287)
- TXN protein binds to phenethyl isothiocyanate (PMID 21838287)
- UCHL1 protein binds to phenethyl isothiocyanate (PMID 21838287)
- USP14 protein binds to phenethyl isothiocyanate (PMID 21838287)
- VCP protein binds to phenethyl isothiocyanate (PMID 21838287)
- VIM protein binds to phenethyl isothiocyanate (PMID 21838287)
- benzoylcarbonyl-aspartyl-glutamyl-valyl-aspartyl-fluoromethyl ketone inhibits the reaction [phenethyl isothiocyanate results in decreased expression of XIAP protein] (PMID 16054126)
- Vitamin E inhibits the reaction [phenethyl isothiocyanate results in decreased expression of XIAP protein] (PMID 16054126)
- YWHAB protein binds to phenethyl isothiocyanate (PMID 21838287)
- YWHAE protein binds to phenethyl isothiocyanate (PMID 21838287)
- YWHAH protein binds to phenethyl isothiocyanate (PMID 21838287)
- YWHAQ protein binds to phenethyl isothiocyanate (PMID 21838287)
- YWHAZ protein binds to phenethyl isothiocyanate (PMID 21838287)

Effects on cell and tissue processes:
- phenethyl isothiocyanate results in increased apoptotic process, in Astrocytes, Cell Line, Tumor (PMID 26678675)
- phenethyl isothiocyanate promotes the reaction [Imatinib Mesylate results in increased cell death], in K562 Cells (PMID 26456889)
- phenethyl isothiocyanate promotes the reaction [Imatinib Mesylate results in increased cell death], in Blood, Cell Line, Tumor (PMID 26456889)
- [xanthohumol co-treated with phenethyl isothiocyanate] results in decreased cell population proliferation, in Pancreas, Cell Line, Tumor (PMID 32070777)
- [indole-3-carbinol co-treated with phenethyl isothiocyanate] results in decreased cellular metabolic process, in Pancreas, Cell Line, Tumor (PMID 32070777)
- [phenethyl isothiocyanate co-treated with Resveratrol] results in decreased cellular metabolic process, in Pancreas, Cell Line, Tumor (PMID 32070777)
- phenethyl isothiocyanate results in decreased cellular metabolic process, in Pancreas, Cell Line, Tumor (PMID 32070777)
- [xanthohumol co-treated with phenethyl isothiocyanate] results in decreased cellular metabolic process, in Pancreas, Cell Line, Tumor (PMID 32070777)
- Ascorbic Acid promotes the reaction [phenethyl isothiocyanate inhibits the reaction [dibutylnitrosamine results in increased cellular response to DNA damage stimulus]], in Hep G2 Cells (PMID 17582584)
- Ascorbic Acid promotes the reaction [phenethyl isothiocyanate inhibits the reaction [N-nitrosopiperidine results in increased cellular response to DNA damage stimulus]], in Hep G2 Cells (PMID 17582584)
- phenethyl isothiocyanate inhibits the reaction [dibutylnitrosamine results in increased cellular response to DNA damage stimulus], in Hep G2 Cells (PMID 17582584)
- phenethyl isothiocyanate inhibits the reaction [N-nitrosopiperidine results in increased cellular response to DNA damage stimulus], in Hep G2 Cells (PMID 17582584)
- [phenethyl isothiocyanate affects mitotic cell cycle process] which results in decreased G0 to G1 transition, in Pancreas, Cell Line, Tumor (PMID 32070777)
- Deferoxamine promotes the reaction [phenethyl isothiocyanate affects glutathione metabolic process], in HCT116 Cells (PMID 26945724)
- Deferoxamine promotes the reaction [[phenethyl isothiocyanate affects glutathione metabolic process] which results in decreased abundance of Glutathione], in HCT116 Cells (PMID 26945724)
- phenethyl isothiocyanate affects glutathione metabolic process, in HCT116 Cells (PMID 26945724)
- [phenethyl isothiocyanate affects glutathione metabolic process] which results in decreased abundance of Glutathione, in HCT116 Cells (PMID 26945724)
- phenethyl isothiocyanate promotes the reaction [[Deferoxamine affects glutathione metabolic process] which results in decreased abundance of Glutathione], in HCT116 Cells (PMID 26945724)
- phenethyl isothiocyanate affects mitotic cell cycle process, in Pancreas, Cell Line, Tumor (PMID 32070777)
- phenethyl isothiocyanate inhibits the reaction [[Tetradecanoylphorbol Acetate co-treated with Dimethyl Sulfoxide] results in increased neutrophil extracellular trap], in HL-60 Cells, Neutrophils (PMID 38341106)
- phenethyl isothiocyanate inhibits the reaction [[[Tetradecanoylphorbol Acetate co-treated with Dimethyl Sulfoxide] results in increased neutrophil extracellular trap] which results in increased activity of MPO protein], in HL-60 Cells, Neutrophils (PMID 38341106)
- ibrutinib promotes the reaction [phenethyl isothiocyanate results in increased positive regulation of cell death], in Precursor Cells, B-Lymphoid, Tumor Cells, Cultured (PMID 27579538)
- phenethyl isothiocyanate promotes the reaction [ibrutinib results in increased positive regulation of cell death], in Precursor Cells, B-Lymphoid, Tumor Cells, Cultured (PMID 27579538)
- phenethyl isothiocyanate results in increased positive regulation of cell death, in Retina, Cell Line, Tumor (PMID 25246272)
- phenethyl isothiocyanate results in increased positive regulation of cell death, in Precursor Cells, B-Lymphoid, Tumor Cells, Cultured (PMID 27579538)
- phenethyl isothiocyanate results in decreased positive regulation of polysome binding, in Precursor Cells, B-Lymphoid, Tumor Cells, Cultured (PMID 27579538)
- phenethyl isothiocyanate results in increased positive regulation of reactive oxygen species biosynthetic process, in Retina, Cell Line, Tumor (PMID 25246272)
- phenethyl isothiocyanate results in decreased positive regulation of TORC1 signaling, in Precursor Cells, B-Lymphoid, Tumor Cells, Cultured (PMID 27579538)
- ibrutinib promotes the reaction [phenethyl isothiocyanate results in decreased positive regulation of translation], in Precursor Cells, B-Lymphoid, Tumor Cells, Cultured (PMID 27579538)
- phenethyl isothiocyanate promotes the reaction [ibrutinib results in decreased positive regulation of translation], in Precursor Cells, B-Lymphoid, Tumor Cells, Cultured (PMID 27579538)
- phenethyl isothiocyanate results in decreased positive regulation of translation, in Precursor Cells, B-Lymphoid, Tumor Cells, Cultured (PMID 27579538)
- phenethyl isothiocyanate results in decreased positive regulation of translation, in MCF-7 Cells (PMID 27579538)
- phenethyl isothiocyanate results in increased stress granule assembly, in MCF-7 Cells (PMID 27579538)
- phenethyl isothiocyanate inhibits the reaction [Tetradecanoylphorbol Acetate results in increased superoxide anion generation], in HL-60 Cells (PMID 12628514)
